Candidate Homo sapiens genes, from OCR of the figure and alias matching: TNF, TRADD, FADD, CYLD, SPATA2, TRAF2, SHARPIN, LAP, OTULIN

Caption: TNF-induced canonical NF-κB and apoptosis pathways. Different linkage types of ubiquitin chains, Met 1-, Lys 11-, Lys 48- and Lys 63-linked ubiquitin chains, are involved in the TNF-induced canonical NF-κB signalling pathway and the TNFR complex II-dependent apoptosis pathway. Ubiquitin chains of different linkage types are generated by E3 ligases (shown in brown), such as cIAP, HOIP-containing LUBAC complex and SCF-βTrCP. These ubiquitin chains are hydrolysed by DUBs (in yellow) such as OTULIN and CYLD. A20 has a dual role as an E3 ligase and a DUB. Ubiquitination of the substrates including cIAPs, RIPK1, NEMO and IκB-α are critical for the signalling pathway. The TNFR complex II-mediated apoptosis pathway includes RIPK1, TRADD, FADD and Caspase 8. Activation of Caspase 8 leads to the Caspase 3-dependent cleavage of PARP and apoptosis. The LUBAC complex (HOIP, SHARPIN and HOIL-1L) and the CYLD-SPATA2 complex regulates the TNFR complex II-induced apoptosis pathway. Involvement of OTULIN in this apoptosis signalling pathway is not yet determined.
Paper: Linear ubiquitin chains: enzymes, mechanisms and biology. Katrin Rittinger, et al. Open Biol. 2017 Apr;7(4):170026. PMC5413910, F4
Pathway figure: TNF-induced canonical NFKB and apoptosis pathways
